MNXR207111: reaction in the MetaNetX namespace

Reaction: (R)-3-Hydroxydecanoyl-ACP + NADP(+) = 3-Oxodecanoyl-ACP + NADPH
Not balanced or not checked.
Compounds:
- (R)-3-Hydroxydecanoyl-ACP (MNXM1563632; vmhM:HC01322), C10H19O2S*, charge 0, SMILES [*]SC(=O)C[C@H](O)CCCCCCC
- NADP(+) (MNXM5; chebi:58349), C21H25N7O17P3, charge -3, SMILES NC(=O)C1=CC=C[N+]([C@@H]2O[C@H](COP(=O)([O-])OP(=O)([O-])OC[C@H]3O[C@@H](N4C=NC5=C4N=CN=C5N)[C@H](OP(=O)([O-])[O-])[C@@H]3O)[C@@H](O)[C@H]2O)=C1
- 3-Oxodecanoyl-ACP (MNXM1563645; vmhM:HC01596), C10H17O2S*, charge 0, SMILES [*]SC(=O)CC(=O)CCCCCCC
- NADPH (MNXM738702; chebi:57783), C21H26N7O17P3, charge -4, SMILES NC(=O)C1=CN([C@@H]2O[C@H](COP(=O)([O-])OP(=O)([O-])OC[C@H]3O[C@@H](N4C=NC5=C4N=CN=C5N)[C@H](OP(=O)([O-])[O-])[C@@H]3O)[C@@H](O)[C@H]2O)C=CC1

The same reaction in each source database:
- VMH r0692: Nicotinamide adenine dinucleotide phosphate + (R)-3-Hydroxydecanoyl-ACP => h + Nicotinamide adenine dinucleotide phosphate - reduced + 3-Oxodecanoyl-ACP
